N(2)-methylguanosine(10) in tRNA (cpd41937) in ModelSEED biochemistry

Formed in:
- S-Adenosyl-L-methionine + guanosine(10) in tRNA <=> S-Adenosyl-homocysteine + H+ + N(2)-methylguanosine(10) in tRNA (rxn51659)
Consumed in:
- S-Adenosyl-L-methionine + N(2)-methylguanosine(10) in tRNA <=> S-Adenosyl-homocysteine + H+ + N(2)-dimethylguanosine(10) in tRNA (rxn51660)